MNXR108135: 3-hydroxy-2-methylpyridine-5-carboxylate,NADH:oxygen oxidoreductase (ring-opening)

Reaction: NADH (MNXM10) + 3-hydroxy-2-methylpyridine-5-carboxylate (MNXM1533) + O2 (MNXM735438) = 2-(acetamidomethylene)succinate (MNXM1520) + NAD(+) (MNXM8)
Mass and charge balanced.
Compounds:
- NADH (MNXM10; chebi:57945), C21H27N7O14P2, charge -2, SMILES NC(=O)C1=CN([C@@H]2O[C@H](COP(=O)([O-])OP(=O)([O-])OC[C@H]3O[C@@H](N4C=NC5=C4N=CN=C5N)[C@H](O)[C@@H]3O)[C@@H](O)[C@H]2O)C=CC1
- 3-hydroxy-2-methylpyridine-5-carboxylate (MNXM1533; chebi:57528), C7H6NO3, charge -1, SMILES CC1=C(O)C=C(C(=O)[O-])C=N1
- O2 (MNXM735438; chebi:15379), O2, charge 0, SMILES O=O
- 2-(acetamidomethylene)succinate (MNXM1520; chebi:57698), C7H7NO5, charge -2, SMILES CC(=O)N/C=C(/CC(=O)[O-])C(=O)[O-]
- NAD(+) (MNXM8; chebi:57540), C21H26N7O14P2, charge -1, SMILES NC(=O)C1=CC=C[N+]([C@@H]2O[C@H](COP(=O)([O-])OP(=O)([O-])OC[C@H]3O[C@@H](N4C=NC5=C4N=CN=C5N)[C@H](O)[C@@H]3O)[C@@H](O)[C@H]2O)=C1
EC numbers: 1.14.12.4 (Transferred entry: 1.14.13.242); 1.14.13.242 (3-hydroxy-2-methylpyridine-5-carboxylate monooxygenase)

The same reaction in each source database:
- KEGG R03385 (3-hydroxy-2-methylpyridine-5-carboxylate,NADH:oxygen oxidoreductase (ring-opening)): 3-Hydroxy-2-methylpyridine-5-carboxylate + Oxygen + NADH + H+ <=> 2-(Acetamidomethylene)succinate + NAD+
- Rhea 10860: 3-hydroxy-2-methylpyridine-5-carboxylate + NADH + O2 = 2-(acetamidomethylene)succinate + NAD(+)
- SABIO-RK 3189: NADH + H+ + O2 + 3-Hydroxy-2-methylpyridine-5-carboxylate = NAD+ + 2-(Acetamidomethylene)succinate
- ModelSEED rxn02427 (3-hydroxy-2-methylpyridine-5-carboxylate,NADH:oxygen oxidoreductase (decyclizing); (decyclizing); 2-methyl-3-hydroxypyridine 5-carboxylic acid dioxygenase; 3-hydroxy-2-methylpyridine-5-carboxylate,NAD(P)H:oxygen oxidoreductase (decyclizing); 3-hydroxy-2-methylpyridine-5-carboxylate,NADH:oxygen oxidoreductase; 3-hydroxy-2-methylpyridinecarboxylate dioxygenase; 3-hydroxy-3-methylpyridinecarboxylate dioxygenase [incorrect]; R03385; methylhydroxypyridine carboxylate dioxygenase; methylhydroxypyridinecarboxylate oxidase): NADH + O2 + 3-Hydroxy-2-methylpyridine-5-carboxylate = NAD + 2-(Acetamidomethylene)succinate
